High-throughput cluster 221
Organism: Saccharomyces cerevisiae S288C
Source: YHTP2008, clusters from affinity purification and mass spectrometry

Subunits:
HHO1
NHP6A